Reaction: phosphatidylcholine(1+) + H2O = R total 2 position + 1-Docosapentenoylglycerophosphocholine (Delta 7, 10, 13, 16, 19), Sn1-Lpc (22:5)-W3
Not balanced or not checked.
Compounds:
- phosphatidylcholine(1+) (MNXM726687; chebi:49183), C10H19NO8P*2, charge 1, SMILES [*]C(=O)OCC(COP(=O)(O)OCC[N+](C)(C)C)OC([*])=O
- H2O (WATER; mnx:WATER), H2O, charge 0, SMILES [H]O[H]
- R total 2 position (MNXM739609; biggM:Rtotal2), CO2*, charge -1, SMILES [*]C(=O)[O-]
- 1-Docosapentenoylglycerophosphocholine (Delta 7, 10, 13, 16, 19), Sn1-Lpc (22:5)-W3 (MNXM744817; biggM:pcholn225_hs), C30H53NO7P, charge 1, SMILES CC/C=C/C/C=C/C/C=C/C/C=C/C/C=C/CCCCCC(=O)OC[C@@H](O)COP(=O)(O)OCC[N+](C)(C)C

The same reaction in each source database:
- BiGG: H+ + R total 2 position + 1-Docosapentenoylglycerophosphocholine (Delta 7, 10, 13, 16, 19), Sn1-Lpc (22:5)-W3 = H2O H2O + Phosphatidylcholine (homo sapiens)

Names: Formation of 1-Docosapentenoylglycerophosphocholine (Delta 7, 10, 13, 16, 19), Sn1-Lpc (22:5)-W3 by Phospholipase A2

Source identifiers: BiGG PCHOLN225_HSPLA2
MetaNetX MNXR160415
